3,4,5,3',4',5'-hexachlorobiphenyl
Microgadus tomcod, Comparative Toxicogenomics Database, MeSH C027309

3,4,5,3',4',5'-hexachlorobiphenyl results in increased expression of mRNA:
- CYP1A (PMID 16313980)
